An enzyme class
Reactions measured:
- Putrescine + Spermidine <-> 1,3-Diaminopropane + Homospermidine
- Putrescine + Homospermidine <-> Putrescine + Homospermidine

EC 2.5.1.45, homospermidine synthase (spermidine-specific) (SABIO-RK enzyme)
Other names: spermidine:putrescine 4-aminobutyltransferase (propane-1,3-diamine-forming)
Class: Transferases > Transferring alkyl or aryl groups, other than methyl groups > Transferring alkyl or aryl groups, other than methyl groups